Compound: Epothilone D
KEGG compound C12039
Also called: Desoxyepothilone b

Properties
Formula: C27H41NO5S
Exact mass: 491.2705
Mol weight: 491.68
Sequence: 0 Mao  1 Cys  2 Mtk  3 Mad  4 Mte  5 Mae  6 Mtk  7 Mtn  8 Isk 9 Man
Type: PKNRP
Organism: Polyangium cellulosum (Sorangium cellulosum)
Gene: 0 epoA [UP:Q9KJ00] 1 epoB [UP:Q9KIZ9] 2 epoC [UP:Q9KIZ8] 3-6 epoD [UP:Q9KIZ7] 7-8 epoE [UP:Q9KIZ6] 9 epoF [UP:Q9KIZ5]

Classification
Lipids > PK  Polyketides > PK04 Macrolides and lactone polyketides
Lipids > PK  Polyketides > PK14 Non-ribosomal peptide/polyketide hybrids

Cross-references
CAS: 189453-10-9
PubChem: 14194
LIPIDMAPS: LMPK04000001
KNApSAcK: C00028253
PDB-CCD: EPD[PDBj]
NIKKAJI: J1.005.244K
